Reaction: thymine (MNXM1369302) + NH4(+) (MNXM729302) = H(+) (MNXM1) + 5-methylcytosine (MNXM3509) + H2O (WATER)
Mass and charge balanced.
Compounds:
- thymine (MNXM1369302; chebi:17821), C5H6N2O2, charge 0, SMILES CC1=CNC(=O)NC1=O
- NH4(+) (MNXM729302; chebi:28938), H4N, charge 1, SMILES [H][N+]([H])([H])[H]
- H(+) (MNXM1; mnx:PROTON), H, charge 1, SMILES [H+]
- 5-methylcytosine (MNXM3509; chebi:27551), C5H7N3O, charge 0, SMILES CC1=CNC(=O)N=C1N
- H2O (WATER; mnx:WATER), H2O, charge 0, SMILES [H]O[H]

The same reaction in each source database:
- BiGG: Ammonium + Thymine C5H6N2O2 = H+ + H2O H2O + 5-Methylcytosine
- KEGG: 5-Methylcytosine + H2O <=> Thymine + Ammonia
- MetaCyc: 5-methylcytosine + H2O + H+ => thymine + ammonium
- Rhea: 5-methylcytosine + H2O + H(+) = thymine + NH4(+)
- VMH: h + Water + 5-Methylcytosine => Ammonium + Thymine

Names: 5-Methylcytosine aminohydrolase; 5-methylcytosine aminohydrolase; cytosine deaminase
EC numbers: 3.5.4.1 (cytosine deaminase)
Source identifiers: BiGG MCSNAH, KEGG R01411, MetaCyc RXN-14197, Rhea 30759, VMH MCSNAH1r
MetaNetX MNXR195498
